L-arginine biosynthesis in Xanthomonas citri pv. citri (strain 306)

Class: Amino-acid biosynthesis

Member: N-acetylornithine carbamoyltransferase, gene argF' (XAC2352), UniProt Q8PK25, EC 2.1.3.9
  N(2)-acetyl-L-ornithine + carbamoyl phosphate => N(2)-acetyl-L-citrulline + phosphate + H(+) [RHEA:18609]
  Regulation: Carboxylation at Lys-302 increases the catalytic activity of the enzyme.
  Location: Cytoplasm
  Evidence for the pathway: by similarity

Sub-pathway: N(2)-acetyl-L-ornithine from L-glutamate
Step 2 of 4: Acetylglutamate kinase, gene argB (XAC2348), UniProt Q8PK29, EC 2.7.2.8
  N-acetyl-L-glutamate + ATP = N-acetyl-L-glutamyl 5-phosphate + ADP [RHEA:14629]
  Location: Cytoplasm
Step 3 of 4: N-acetyl-gamma-glutamyl-phosphate reductase, gene argC (XAC2346), UniProt Q8PK31, EC 1.2.1.38
  N-acetyl-L-glutamate 5-semialdehyde + phosphate + NADP(+) = N-acetyl-L-glutamyl 5-phosphate + NADPH + H(+) [RHEA:21588]
  Location: Cytoplasm
  Evidence for the pathway: by sequence model
Step 4 of 4: Acetylornithine aminotransferase, gene argD (XAC3429), UniProt Q8PH31, EC 2.6.1.11
  N(2)-acetyl-L-ornithine + 2-oxoglutarate = N-acetyl-L-glutamate 5-semialdehyde + L-glutamate [RHEA:18049]
  Cofactors: pyridoxal 5'-phosphate
  Location: Cytoplasm
  Evidence for the pathway: by sequence model

Sub-pathway: carbamoyl phosphate from bicarbonate
Step 1 of 1: Carbamoyl phosphate synthase small chain, gene carA (XAC1861), UniProt P58895, EC 6.3.5.5
  hydrogencarbonate + L-glutamine + 2 ATP + H2O = carbamoyl phosphate + L-glutamate + 2 ADP + phosphate + 2 H(+) [RHEA:18633]
  L-glutamine + H2O = L-glutamate + NH4(+) [RHEA:15889]
  Function: Small subunit of the glutamine-dependent carbamoyl phosphate synthetase (CPSase). CPSase catalyzes the formation of carbamoyl phosphate from the ammonia moiety of glutamine, carbonate, and phosphate donated by ATP, constituting the first step of 2 biosynthetic pathways, one leading to arginine and/or urea and the other to pyrimidine nucleotides. The small subunit (glutamine amidotransferase) binds and cleaves glutamine to supply the large subunit with the substrate ammonia.
  Evidence for the pathway: by sequence model
Step 1 of 1: Carbamoyl phosphate synthase large chain, gene carB (XAC1862), UniProt P58942, EC 6.3.4.16, 6.3.5.5
  hydrogencarbonate + L-glutamine + 2 ATP + H2O = carbamoyl phosphate + L-glutamate + 2 ADP + phosphate + 2 H(+) [RHEA:18633]
  hydrogencarbonate + NH4(+) + 2 ATP = carbamoyl phosphate + 2 ADP + phosphate + 2 H(+) [RHEA:18029]
  Cofactors: Mg(2+), Mn(2+)
  Evidence for the pathway: by sequence model

Sub-pathway: L-arginine from L-ornithine and carbamoyl phosphate
Step 2 of 3: Argininosuccinate synthase, gene argG (XAC2351), UniProt Q8PK26, EC 6.3.4.5
  L-citrulline + L-aspartate + ATP = 2-(N(omega)-L-arginino)succinate + AMP + diphosphate + H(+) [RHEA:10932]
  Location: Cytoplasm
  Evidence for the pathway: by sequence model
Step 3 of 3: Argininosuccinate lyase, gene argH (XAC2345), UniProt Q8PK32, EC 4.3.2.1
  2-(N(omega)-L-arginino)succinate = fumarate + L-arginine [RHEA:24020]
  Location: Cytoplasm
  Evidence for the pathway: by sequence model
